Wnt7a signals bidirectionally through divergent pathways to influence both presynaptic and postsynaptic assembly and to promote excitatory synapse formation and function
Wnt Signaling in Vertebrate Neural Development and Function. Kimberly A. Mulligan, et al. J Neuroimmune Pharmacol. ;7(4):774-787. PMC3518582, F3

Wnt7a signals bidirectionally through divergent pathways to influence both presynaptic and postsynaptic assembly and to promote excitatory synapse formation and function. Wnt7a is secreted by postsynaptic dendrites of cerebellar granule cells and hippocampal neurons. Wnt7a is sufficient to induce presynaptic axon remodeling and Synapsin-1 clustering in a GSK3β-dependent manner, potentially through MAP1B-mediated cytoskeletal changes. In addition, Wnt7a signals through the Wnt/Ca2+pathway at the presynapse to increase frequency of mEPSCs. Wnt7a secreted by dendrites also initiates postsynaptic Wnt signaling activity, regulating dendrite growth in a CaMKII dependent manner and increasing postsynaptic PSD95 clustering. Other Wnt ligands, such as Wnt5a, exert similarly complex activities on both sides of the synapse (see text)

Candidate Homo sapiens genes, from OCR of the figure and alias matching: MAP1B, GSK3B, WNT7A
Candidate Mus musculus genes, from OCR of the figure and alias matching: Map1b, Gsk3b, Wnt7a
